Organisms with evidence: Methylorubrum extorquens AM1, Methanothermobacter thermautotrophicus, Methanosarcina barkeri
Source: MetaCyc
The source copy stores no step order; order and directions below are inferred from shared metabolites.

Reaction steps:
1. H+ + 5-formyl-tetrahydromethanopterin <=> 5,10-methenyltetrahydromethanopterin + H2O (EC 3.5.4.27)
   enzyme: methenyltetrahydropterin cyclohydrolase [Methylobacterium extorquens], encoded by mch (MexAM1_META1p1763); activated by Na+
   enzyme: methenyl-H4SPT cyclohydrolase, gene not recorded (protein Mch)
   enzyme: methenyl-H4MPT cyclohydrolase, gene not recorded (protein Mch); activated by Mg2+; inhibited by 10-formyl-tetrahydromethanopterin, Mn2+
   enzyme: methenyl-H4MPT cyclohydrolase [Methanothermobacter thermautotrophicus], encoded by mch; located in cytosol
   follows step 5
2. 5,10-methenyltetrahydromethanopterin + H2 <=> 5,10-methylene-tetrahydromethanopterin + H+ (EC 1.12.98.2)
   enzyme: H2-forming methylene-H4MPT dehydrogenase [Methanothermobacter thermautotrophicus], encoded by hmd (MTH_1142)
3. 5,10-methylene-tetrahydromethanopterin + a reduced factor 420 <=> N5-methyltetrahydromethanopterin + an oxidized factor 420 (EC 1.5.98.2)
   enzyme: F420-dependent methylene-H4MPT reductase [Methanothermobacter thermautotrophicus], encoded by mer (MTH_1752)
4. N5-methyltetrahydromethanopterin + CO2 + coenzyme A + 2 reduced ferredoxin [iron-sulfur] cluster + 2 H+ <=> tetrahydromethanopterin + acetyl-CoA + H2O + 2 oxidized ferredoxin [iron-sulfur] cluster (EC 2.3.3.M4)
   enzyme: CO dehydrogenase/acetyl-CoA synthase complex, gene not recorded
5. tetrahydromethanopterin + a formylmethanofuran + H+ <=> 5-formyl-tetrahydromethanopterin + a methanofuran (EC 2.3.1.101)
   enzyme: formylmethanofuran:H4SPT formyltransferase, gene not recorded
   enzyme: formylmethanofuran:H4MPT formyltransferase, gene not recorded (protein Ftr)
   enzyme: formylmethanofuran:H4MPT formyltransferase [Methanothermobacter thermautotrophicus], encoded by ftr
6. 2 oxidized ferredoxin [iron-sulfur] cluster + a formylmethanofuran + H2O <=> 2 reduced ferredoxin [iron-sulfur] cluster + a methanofuran + CO2 + H+ (EC 1.2.7.12)
   enzyme: formylmethanofuran dehydrogenase, gene not recorded (protein FwdA protein + FwdB protein + FwdC protein + FwdD protein); cofactors: bis(guanylyl tungstenpterin) cofactor
   enzyme: formylmethanofuran dehydrogenase [Methanothermobacter thermautotrophicus], encoded by fmdC (MTH_918); cofactors: bis(guanylyl molybdopterin) cofactor; inhibited by hydrogen cyanide
   enzyme: formylmethanofuran dehydrogenase, gene not recorded (protein FmdA + FmdB + FmdC + FmdD + FmdE + FmdF); cofactors: bis(guanylyl molybdopterin) cofactor, a [4Fe-4S] iron-sulfur cluster; inhibited by hydrogen cyanide
   enzyme: formylmethanofuran dehydrogenase [Methanosarcina barkeri], encoded by fmdF, fmdE, fmdD, fmdC, fmdB, fmdA
   enzyme: formylmethanofuran dehydrogenase [Methanothermobacter thermautotrophicus], encoded by fmdB, fwdD, fwdC, fwdB, fwdA

Genes (14): mch, hmd, mer, ftr, fmdC, fmdF, fmdE, fmdD, fmdB, fmdA, fwdD, fwdC, fwdB, fwdA

The pathway described above is: reductive acetyl coenzyme A pathway II (autotrophic methanogens)

Identifier: PWY-7784
Synonyms: acetyl-CoA pathway (autotrophic methanogens); Ljungdahl-Wood pathway (autotrophic methanogens); Wood-Ljungdahl pathway (autotrophic methanogens); reductive acetyl CoA pathway (autotrophic methanogens)
Pathway class: Autotrophic CO2 Fixation
Part of: gluconeogenesis II (Methanobacterium thermoautotrophicum)
Linked pathways: a reduced factor 420 -> factor 420 biosynthesis II (mycobacteria); tetrahydromethanopterin -> tetrahydromethanopterin biosynthesis; acetyl-CoA -> carbohydrate biosynthesis
Expected taxonomic range: Methanopyri; Methanomicrobia; Methanococci; Methanobacteria; Archaea
